# arabinooligosaccharide transport system permease protein
KEGG ortholog K17236
Symbol: araQ

Pathways
- ABC transporters (map02010)

Functional classification
- KEGG Orthology (KO) > Brite Hierarchies > Protein families: signaling and cellular processes > Transporters
- Transporters > ABC transporters, prokaryotic type > Saccharide, polyol, and lipid transporters > Arabinooligosaccharide transporter

Genes in model organisms
- Bacillus subtilis subsp. subtilis 168: araQ

Cross-references
- COG: COG0395
- TC: 3.A.1.1.34

References
- Ferreira MJ and Sa-Nogueira Id. A multitask ATPase serving different ABC-type sugar importers in Bacillus subtilis. J Bacteriol 192:5312-8 (2010) doi:10.1128/JB.00832-10
- Sa-Nogueira I et al. The Bacillus subtilis L-arabinose (ara) operon: nucleotide sequence, genetic organization and expression. Microbiology 143 ( Pt 3):957-69 (1997) PMID:9084180
- Sa-Nogueira I and Ramos SS. Cloning, functional analysis, and transcriptional regulation of the Bacillus subtilis araE gene involved in L-arabinose utilization. J Bacteriol 179:7705-11 (1997) PMID:9401028
